A compound

Properties
- Formula: C17H23NO3
- Exact mass: 289.1678
- Mol weight: 289.37

Classification
- Phytochemical compounds > Alkaloids > Alkaloids derived from tyrosine > Isoquinoline alkaloids

This compound is Mesembrine.
KEGG compound C09224

Cross-references
- CAS: 24880-43-1
- PubChem: 11415
- KNApSAcK: C00001749
- NIKKAJI: J17.690G
